MNXR165185: reaction in the MetaNetX namespace

Reaction: UDP + H(+) + glucoevatromonoside = UDP-alpha-D-glucose + evatromonoside
Mass and charge balanced.
EC numbers: 2.4.1.M56

The same reaction in each source database:
- MetaCyc RXN-20977: UDP-alpha-D-glucose + evatromonoside => glucoevatromonoside + UDP + H+
